Regulon: CalR regulon
Species: Shewanella sp MR-7
Database: RegPrecise 3
Biological process: Utilization of aromatic compounds
Regulator family: TetR
Regulator locus tag: Shewmr7_3151
Regulog: CalR - Shewanellaceae
Regulator type: Transcription factor
Regulation mode: repressor
Size: 2 genes in 1 operons
Method: comparative genomics reconstruction; positions are relative to the first gene's start codon

Regulated operons:
- calB-calR. Site: AACCGACTAATCAGTCGGTT at -78 (score 7.2). Genes: calB (Shewmr7_3150): Probable coniferyl aldehyde dehydrogenase (EC 1.2.1.68); calR (Shewmr7_3151): Transcriptional regulator, TetR family.
